MNXR170730: reaction in the MetaNetX namespace

Reaction: (4,5-dibromo-1H-pyrrole-2-carbonyl)-[peptidyl-carrier protein] + FADH2 + O2 + bromide = (3,4,5-tribromo-1H-pyrrole-2-carbonyl)-[peptidyl-carrier protein] + FAD + 2 H2O
Not balanced or not checked.
Compounds:
- (4,5-dibromo-1H-pyrrole-2-carbonyl)-[peptidyl-carrier protein] (MNXM1090913; rheaG:14549)
- FADH2 (MNXM1105762; chebi:58307), C27H33N9O15P2, charge -2, SMILES CC1=CC2=C(C=C1C)N(C[C@H](O)[C@H](O)[C@H](O)COP(=O)([O-])OP(=O)([O-])OC[C@H]1O[C@@H](N3C=NC4=C3N=CN=C4N)[C@H](O)[C@@H]1O)C1=C(N2)C(=O)NC(=O)N1
- O2 (MNXM735438; chebi:15379), O2, charge 0, SMILES O=O
- bromide (MNXM740736; chebi:15858), Br, charge -1, SMILES [Br-]
- (3,4,5-tribromo-1H-pyrrole-2-carbonyl)-[peptidyl-carrier protein] (MNXM1090914; rheaG:14550)
- FAD (MNXM1364149; chebi:57692), C27H33N9O15P2, charge 0, SMILES CC1=CC2=C(C=C1C)N(C[C@H](O)[C@H](O)[C@H](O)COP(=O)(O)OP(=O)(O)OC[C@H]1O[C@@H](N3C=NC4=C3N=CN=C4N)[C@H](O)[C@@H]1O)C1=NC(=O)NC(=O)C1=N2
- H2O (WATER; mnx:WATER), H2O, charge 0, SMILES [H]O[H]

The same reaction in each source database:
- Rhea 56480: (4,5-dibromo-1H-pyrrole-2-carbonyl)-[peptidyl-carrier protein] + bromide + FADH2 + O2 = (3,4,5-tribromo-1H-pyrrole-2-carbonyl)-[peptidyl-carrier protein] + FAD + 2 H2O
